Organism: Psychrobacter arcticus (strain DSM 17307 / VKM B-2377 / 273-4)

Sub-pathway: (S)-dihydroorotate from bicarbonate
Step 2 of 3: Aspartate carbamoyltransferase catalytic subunit, gene pyrB (Psyc_0542), UniProt Q4FUA5, EC 2.1.3.2
  carbamoyl phosphate + L-aspartate = N-carbamoyl-L-aspartate + phosphate + H(+) [RHEA:20013]
  Evidence for the pathway: by sequence model

Sub-pathway: orotate from (S)-dihydroorotate (quinone route)
Step 1 of 1: Dihydroorotate dehydrogenase (quinone), gene pyrD (Psyc_1284), UniProt Q4FS74, EC 1.3.5.2
  (S)-dihydroorotate + a quinone = orotate + a quinol [RHEA:30187]
  Cofactors: FMN
  Location: Cell membrane; Peripheral membrane protein
  Function: Catalyzes the conversion of dihydroorotate to orotate with quinone as electron acceptor.
  Evidence for the pathway: by sequence model

Sub-pathway: UMP from orotate
Step 2 of 2: Orotidine 5'-phosphate decarboxylase, gene pyrF (Psyc_1491), UniProt Q4FRL9, EC 4.1.1.23
  orotidine 5'-phosphate + H(+) = UMP + CO2 [RHEA:11596]
  Evidence for the pathway: by sequence model

Pathway: UMP biosynthesis via de novo pathway (pyrimidine metabolism) in Psychrobacter arcticus (strain DSM 17307 / VKM B-2377 / 273-4).
